RHEA:39547: (3R)-hydroxy-(21Z,24Z,27Z,30Z,33Z)-hexatriacontapentaenoyl-CoA = (2E,21Z,24Z,27Z,30Z,33Z)-hexatriacontahexaenoyl-CoA + H2O

Left side:
- (3R)-hydroxy-(21Z,24Z,27Z,30Z,33Z)-hexatriacontapentaenoyl-CoA [(3R,21Z,24Z,27Z,30Z,33Z)-3-hydroxyhexatriacontapentaenoyl-CoA(4−)]: CHEBI:76477; formula C57H92N7O18P3S, charge -4; SMILES CC/C=C\C/C=C\C/C=C\C/C=C\C/C=C\CCCCCCCCCCCCCCCCC[C@@H](O)CC(=O)SCCNC(=O)CCNC(=O)[C@H](O)C(C)(C)COP(=O)([O-])OP(=O)([O-])OC[C@H]1O[C@@H](n2cnc3c(N)ncnc32)[C@H](O)[C@@H]1OP(=O)([O-])[O-]
Right side:
- (2E,21Z,24Z,27Z,30Z,33Z)-hexatriacontahexaenoyl-CoA [(2E,21Z,24Z,27Z,30Z,33Z)-hexatriacontahexaenoyl-CoA(4−)]: CHEBI:76479; formula C57H90N7O17P3S, charge -4; SMILES CC/C=C\C/C=C\C/C=C\C/C=C\C/C=C\CCCCCCCCCCCCCCCCC/C=C/C(=O)SCCNC(=O)CCNC(=O)[C@H](O)C(C)(C)COP(=O)([O-])OP(=O)([O-])OC[C@H]1O[C@@H](n2cnc3c(N)ncnc32)[C@H](O)[C@@H]1OP(=O)([O-])[O-]
- H2O [water]: CHEBI:15377; formula H2O, charge 0; SMILES O
Reaction SMILES (left to right): CC/C=C\C/C=C\C/C=C\C/C=C\C/C=C\CCCCCCCCCCCCCCCCC[C@@H](O)CC(=O)SCCNC(=O)CCNC(=O)[C@H](O)C(C)(C)COP(=O)([O-])OP(=O)([O-])OC[C@H]1O[C@@H](N2C=NC3=C2N=CN=C3N)[C@H](O)[C@@H]1OP(=O)([O-])[O-]>>CC/C=C\C/C=C\C/C=C\C/C=C\C/C=C\CCCCCCCCCCCCCCCCC/C=C/C(=O)SCCNC(=O)CCNC(=O)[C@H](O)C(C)(C)COP(=O)([O-])OP(=O)([O-])OC[C@H]1O[C@@H](N2C=NC3=C2N=CN=C3N)[C@H](O)[C@@H]1OP(=O)([O-])[O-].[H]O[H]
Status: approved, chemically balanced.
Gene Ontology function: GO:0080023 (2E)-enoyl-CoA hydratase activity
Specific form of: a (3R)-3-hydroxyacyl-CoA = a (2E)-enoyl-CoA + H2O (RHEA:26526)

Literature: PMID:18554506
